Pathway figure: Inhibition of the NFKB signaling pathway by small-molecule inhibitors: In AD progression, CHI3L1 is primarily secreted by microglia and astrocytes
Paper: Potential Roles and Future Perspectives of Chitinase 3-like 1 in Macrophage Polarization and the Development of Diseases. Hailong Zhao, et al. Int J Mol Sci. 2023 Nov;24(22). PMC10671302, F3
Possible Homo sapiens genes, matched automatically to the figure's text: CHI3L1, RELA, SYT1, GORASP1, WNK1, CD40, ARHGEF7, ASCC1, H3P40, AIF1, PTGS2, GFAP, NOS2, ISYNA1

Caption: Inhibition of the NF-κB signaling pathway by small-molecule inhibitors: In AD progression, CHI3L1 is primarily secreted by microglia and astrocytes. Small molecule inhibitors reduce the expression of genes such as iNOS, and COX-2 by inhibiting the activation of the NF-κB signaling pathway, slowing down the deposition of amyloid plaques, and improving disease progression
